A pathway in Homo sapiens.

Steps of the pathway (the order is not curated; it follows the arrows of the diagram):
1. BMP6 leads to HFE2 (HJV)
2. HFE2 (HJV) -> (HAMP, SMAD7, ID1) (transcription/translation) (promoted by HFE)
3. HFE inhibits TMPRSS6
4. TMPRSS6 inhibits HFE2 (HJV)
5. HFE leads to HFE2 (HJV)

Gene products (7): HFE, TMPRSS6, HJV, HAMP, BMP6, SMAD7, ID1

This is the pathway: Hfe effect on hepcidin production
Homo sapiens pathway, WikiPathways WP3924
This pathway was inferred from Mus musculus pathway "Hfe effect on hepcidin production", WP3673 revision 87409, with a 88.0% conversion rate.
Classified as: regulatory pathway; iron homeostasis pathway

Hfe, the mouse equivalent of the human hemochromatosis gene, is known to promote expression of hepcidin, a gene product that inhibits iron absorption, but it is not fully clear how it does this, or at which point Hfe interacts with the cycle(Hfe could be acting on the interaction at points A,B, or C). Hfe, as well as Tmprss6, another gene product, are used in the regulation of systemic iron homeostasis. Evidence obtained from gene testing on mice seems to indicate that Hfe inhibits Tmprss6, which is known to be an inhibitor of Hjv, a gene product that augments BMP/SMAD signaling for the production of hepcidin. Alternatively, Hfe may promote Bmp/Smad signaling by HJV, or by promoting signaling at a point past where Tmprss6 inhibits HJV.

Diagram labels: Label
Notes on components:
- HAMP: Hepcidin. Inhibits iron absorbtion
References:
- Karin E. Finberg et al. (2011) Tmprss6 is a genetic modifier of the Hfe-hemochromatosis phenotype in mice NIH. PMID 21355094